D-Amino acid metabolism in Acinetobacter baumannii ATCC 17978
Subsystem of iACB23LX: Novel high-quality model of A. baumannii ATCC 17978 (BioModels MODEL2309120001), a genome-scale metabolic model of Acinetobacter baumannii ATCC 17978. It holds 13 reactions and 19 genes.

1. Alanine racemase, EC 5.1.1.1
   L-Alanine ⇌ D-Alanine  (cytosol)
   Genes: YP_001083187.1 or YP_001083932.1 or YP_001084387.1 or YP_001085205.1

2. D-alanine-D-alanine ligase (reversible), EC 6.3.2.4
   2 D-Alanine + ATP ⇌ ADP + D-Alanyl-D-alanine + H+ + Phosphate  (cytosol)
   Genes: YP_001086325.1

3. Aspartate racemase, EC 5.1.1.13
   D-Aspartate ⇌ L-Aspartate  (cytosol)
   Genes: YP_001085231.1

4. D-cysteine desulfhydrase, EC 4.4.1.15
   D-Cysteine + H2O → Hydrogen sulfide + Ammonium + Pyruvate + H+  (cytosol)
   Genes: YP_001083815.1

5. Diaminopimelate epimerase, EC 5.1.1.7
   LL-2,6-Diaminoheptanedioate ⇌ Meso-2,6-Diaminoheptanedioate  (cytosol)
   Genes: YP_001085650.1

6. Diaminopimelate decarboxylase, EC 4.1.1.20
   Meso-2,6-Diaminoheptanedioate + H+ → CO2 + L-Lysine  (cytosol)
   Genes: YP_001083087.1 or YP_001085651.1

7. Lysine racemase, EC 5.1.1.5, 5.1.1.9
   L-Lysine ⇌ D-Lysine  (cytosol)
   Genes: YP_001084387.1

8. Glutamate racemase, EC 5.1.1.3
   D-Glutamate ⇌ L-Glutamate  (cytosol)
   Genes: YP_001083441.1 or YP_001086389.1

9. D-serine deaminase, EC 4.3.1.18
   D-Serine → Ammonium + Pyruvate  (cytosol)
   Genes: YP_001084007.1

10. UDP-N-acetylmuramoyl-L-alanyl-D-glutamate synthetase, EC 6.3.2.9
   ATP + D-Glutamate + UDP-N-acetylmuramoyl-L-alanine → ADP + H+ + Phosphate + UDP-N-acetylmuramoyl-L-alanyl-D-glutamate  (cytosol)
   Genes: YP_001083322.1

11. cis-4-hydroxy-D-proline:acceptor oxidoreductase
   Cis 4 Hydroxy D proline + Acceptor; → 1-Pyrroline-4-hydroxy-2-carboxylate + Reduced acceptor;  (cytosol)
   Genes: YP_001084358.1 or YP_001084357.1

12. 1-pyrroline-4-hydroxy-2-carboxylate aminohydrolase decyclizing
   1-Pyrroline-4-hydroxy-2-carboxylate + H2O → Ammonia + 2 5 Dioxopentanoate + H+  (cytosol)
   Genes: YP_001084352.1

13. Ketoglutarate semialdehyde dehydrogenase
   2 5 Dioxopentanoate + H2O + NADP+ ⇌ 2-Oxoglutarate + 2 H+ + NADPH  (cytosol)
   Genes: YP_001084134.1 or YP_001084864.1